EMI domain containing
Organism: Homo sapiens
Source: HGNC, mainclass

Members (7):
- COL26A1, EMID1, EMILIN1, EMILIN2, EMILIN3, MMRN1, MMRN2